RHEA:57220: methylglyoxal + GTP = N(2)-(1-hydroxy-2-oxopropyl)-GTP

Left side:
- methylglyoxal: CHEBI:17158; formula C3H4O2, charge 0; SMILES CC(=O)C=O
- GTP [GTP(4−)]: CHEBI:37565; formula C10H12N5O14P3, charge -4; SMILES Nc1nc2c(ncn2[C@@H]2O[C@H](COP(=O)([O-])OP(=O)([O-])OP(=O)([O-])[O-])[C@@H](O)[C@H]2O)c(=O)[nH]1
Right side:
- N(2)-(1-hydroxy-2-oxopropyl)-GTP [N2-(1-hydroxy-2-oxopropyl)-GTP(4−)]: CHEBI:141570; formula C13H16N5O16P3, charge -4; SMILES CC(=O)C(O)Nc1nc2c(ncn2[C@@H]2O[C@H](COP(=O)([O-])OP(=O)([O-])OP(=O)([O-])[O-])[C@@H](O)[C@H]2O)c(=O)[nH]1
Reaction SMILES (left to right): [H]C(=O)C(C)=O.NC1=NC2=C(N=CN2[C@@H]2O[C@H](COP(=O)([O-])OP(=O)([O-])OP(=O)([O-])[O-])[C@@H](O)[C@H]2O)C(=O)N1>>CC(=O)C(O)N/C1=N/C2=C(N=CN2[C@@H]2O[C@H](COP(=O)([O-])OP(=O)([O-])OP(=O)([O-])[O-])[C@@H](O)[C@H]2O)C(=O)N1
Status: approved, chemically balanced.
Comment: This reaction can occur spontaneously.

Literature: PMID:23334546, PMID:28596309, PMID:18533367
